siRNA screening identifies TrkB, TrkC, and FGFR1
A Comprehensive Small Interfering RNA Screen Identifies Signaling Pathways Required for Gephyrin Clustering. Jennifer Wuchter, et al. J Neurosci. 2012 Oct 17;32(42):14821-14834. PMC6621453, F3

siRNA screening identifies TrkB, TrkC, and FGFR1. Further downstream components cluster in the MAPK and the PI3K–Akt signaling pathway. Hits identified are indicated in dark gray.

Text mining of the figure suggests these Homo sapiens genes: FGFR1, DYRK1A, TESK1, AKT2, MTOR
